TRAIL signaling

Organism: Homo sapiens
Source: Reactome R-HSA-75158

Part of: Death Receptor Signaling

Tumor necrosis factor-related apoptosis-inducing ligand or Apo 2 ligand (TRAIL/Apo2L) is a member of the tumor necrosis factor (TNF) family. This group of apoptosis induction pathways all work through protein interactions mediated by the intracellular death domain (DD), encoded within the cytoplasmic domain of the receptor. TRAIL selectively induces apoptosis through its interaction with the Fas-associated death domain protein (FADD) and caspase-8/10 (Wang S & el-Deiry WS 2003; Sprick MR et al. 2002). TRAIL and its receptors, TRAIL-R1 and TRAIL-R2, were shown to be rapidly endocytosed via clathrin-dependent and -independent manner in human Burkitt's lymphoma B cells (BJAB) (Kohlhaas SL et al. 2007). However, FADD and caspase-8 were able to bind TRAIL-R1/R2 in TRAIL-stimulated BJAB cells at 4oC (at which membrane trafficking is inhibited), suggesting that the endocytosis was not required for an assembly of the functional TRAIL DISC complex. Moreover, blocking of clathrin-dependent endocytosis did not interfere with the capacity of TRAIL to promote apoptosis (Kohlhaas SL et al. 2007).
PMID: 17327223, 14634624, 12198154

Steps, following the curated links (steps without a link are placed after those that make their inputs):

(1) TRAIL binds DR4 or DR5
TRAIL (TNF-related apoptosis-inducing ligand) binds TRAIL receptor-1 (TNFRSF10A) or TRAIL receptor-2 (TNFRSF10B) (Wiley et al. 1995, Pan et al. 1997, Walczak et al. 1997).
Inputs: DR4,DR5 [plasma membrane] + TNFSF10 [extracellular region]
Outputs: TRAIL:DR4,5 [plasma membrane]
Where:
  DR4,DR5 = any of TNFRSF10A, TNFRSF10B
  TRAIL:DR4,5 = complex of DR4,DR5, TNFSF10
PMID: 9082980, 9311998, 8777713
Followed by: step 5, step 2

(2) TRAIL:TRAIL receptor trimers bind FADD
The trimeric complex of TRAIL and TRAIL receptor-1 (TNFSF10:TNFRSF10A) or TRAIL receptor-2 (TNFSF10:TNFRSF10B) binds FADD (Sprick et al. 2000).
Inputs: TNFSF10:TNFRSF10A,B Trimer [plasma membrane] + 2 FADD [cytosol]
Outputs: TNFSF10:TNFRSF10A,B:FADD [plasma membrane]
Negative regulators: CFLAR(1-376) [cytosol]
Where:
  TNFSF10:TNFRSF10A,B Trimer = complex of 3 TRAIL:DR4,5
  TNFSF10:TNFRSF10A,B:FADD = complex of TNFSF10:TNFRSF10A,B Trimer, 2 FADD
PMID: 17327223, 10894160
Followed by: step 3, step 4

(3) TRAIL:TRAIL-Receptor2 Trimer:FADD complex binds procaspase-10
Caspase-10 precursor is recruited to the TRAIL:TRAIL receptor-2:FADD complex (TNFSF10:TNFRSF10B:FADD) as well as TRAIL:TRAIL receptor-1:FADD complex (TNFSF10:TNFRSF10A:FADD) (Sprick et al. 2002) through interaction of death effector domains of caspase-10 and FADD (Wang et al. 2001).
Inputs: CASP10(1-521) [cytosol] + TNFSF10:TNFRSF10A,B:FADD [plasma membrane]
Outputs: TNFSF10:TNFRSF10A,B:FADD:CASP10(1-521) [plasma membrane]
Where:
  TNFSF10:TNFRSF10A,B:FADD:CASP10(1-521) = complex of CASP10(1-521), TNFSF10:TNFRSF10A,B:FADD
PMID: 11717445, 12198154
Follows, from another pathway: TP53 stimulates CASP10 expression (in TP53 Regulates Transcription of Caspase Activators and Caspases)

(4) TRAIL:TRAIL Receptor Trimer:FADD complex binds procaspase-8
FADD recruits caspase-8 precursor to trimeric complex of TRAIL (TNFSF10) and TRAIL receptors (TNFRSF10A or TNFRSF10B) (Sprick et al. 2000).
Inputs: TNFSF10:TNFRSF10A,B:FADD [plasma membrane] + CASP8(1-479) [cytosol]
Outputs: TNFSF10:TNFRSF10A,B:FADD:CASP8(1-479) [plasma membrane]
Where:
  TNFSF10:TNFRSF10A,B:FADD:CASP8(1-479) = complex of TNFSF10:TNFRSF10A,B:FADD, CASP8(1-479)
PMID: 10894160
Leads on, in another pathway, to: TRAIL-mediated dimerization of procaspase-8 (in Dimerization of procaspase-8); FLIP(S) and procaspase-8 form heterodimer (in CASP8 activity is inhibited); FLIP(L) and procaspase-8 form heterodimer (in CASP8 activity is inhibited); FLIP(L) and procaspase-8 form heterodimer in TRAIL signaling (in Regulation by c-FLIP)

(5) Trimerization of TNFSF10:DR4,DR5
The complex of TRAIL (TNFSF10) and TRAIL receptor-1 (TNFRSF10A) or TRAIL receptor-2 (TNFRSF10B) trimerizes (Sprick et al. 2000, Reis et al. 2011).
Inputs: 3 TRAIL:DR4,5
Outputs: TNFSF10:TNFRSF10A,B Trimer
Takes place in: plasma membrane
PMID: 10894160, 20852190

(6) TNFRSF10D binds TNFRSF10A or TNFRSF10B
TNFRSF10D (also known as DcR2 or TRAILR4) inhibits pro-apoptotic signaling by TRAIL (TNFSF10) receptors TNFRSF10A (TRAILR1, DR4) and TNFRSF10B (TRAILR2, DR5). TNFRSF10D has a truncated death domain (DD) but has the motifs involved in oligomerization of TRAIL receptors. While it was initially thought that TNFRSF10D functions as a decoy receptor that competes with TNFRSF10A and TNFRSF10B for ligand binding (Pan et al. 1997), latest studies indicate that it prevents TRAIL signaling by forming heterodimers with TNFRSF10A and TNFRSF10B and thus preventing formation of functional homotrimeric TRAIL ligand:receptor complexes (Neumann et al. 2014).
Inputs: DR4,DR5 + 2 TNFRSF10D
Outputs: DR4,5:DcR2
Takes place in: plasma membrane
Where:
  DR4,5:DcR2 = any of DR4:DcR2, DR5:DcR2
  DR4:DcR2 = complex of TNFRSF10A, TNFRSF10D
  DR5:DcR2 = complex of TNFRSF10D, TNFRSF10B
PMID: 24764293, 9242610
Follows, from another pathway: TP53 stimulates transcription of TNFRSF10A, TNFRSF10B,TNFRSF10C and TNFRSF10D genes (in TP53 Regulates Transcription of Death Receptors and Ligands)

Genes (8): CASP10, CASP8, CFLAR, FADD, TNFRSF10A, TNFRSF10B, TNFRSF10D, TNFSF10